Brain thyroid hormone (T4/T3) decreased
Key event 2093, AOP-Wiki

Level of organisation: Organ
Upstream events: Inhibition, monocarboxylate transporter 8 (MCT8); Inhibition, organic anion-transporting polypeptide 1C1 (OATP1C1); Inhibition, Deiodinase 2
Downstream events: Reduced levels of BDNF; Antagonism, Thyroid Receptor

Part of:
- Thyroid peroxidase (TPO) inhibition leads to periventricular heterotopia formation in the developing rat brain (AOP 402, as key event)
- Decreased thyroid hormone levels in the brain regulated via transport, metabolism and TR activation leading to decreased cognition and motor function (AOP 610, as key event)